Complex: Dlg1-Grik2 complex
Organism: Rattus norvegicus
Source: CORUM 5.0

Subunits:
1. Dlg1
2. Grik2